The involvement of the JAK-STAT signaling pathway in chronic inflammatory skin disease atopic dermatitis
The involvement of the JAK-STAT signaling pathway in chronic inflammatory skin disease atopic dermatitis. Lei Bao, et al. JAKSTAT. 2013 Jul 1;2(3):e24137. PMC3772104, F1

Figure 1. Proposed mechanism of JAK-STAT involvement in atopic dermatitis (AD) development, part I. Skin barrier function defects are critical for the development of AD. In addition to the filaggrin gene mutation defects in some AD patients, IL-4 is also able to downregulate barrier proteins filaggrin, loricrin and involucrin through the JAK-STAT pathway making the epidermis more penetrable by allergens and pathogens. Once penetrated through the epidermis, allergens/pathogens are detected by dendritic cells, which become subsequently activated to present these antigens to naïve Th0 cells. The Th0 cell can then differentiate into the Th2 cell through the JAK1,3-STAT6 pathway under the influence of IL-4. In the Th0 cells, the STAT6 pathway can also upregulate GATA3, a master regulator of Th2 cells. GATA3 in turn suppresses Foxp3, the master regulator in Treg cells, thus allowing more T cells to be activated. Black arrows indicate activation pathway. Red lines indicate inhibition pathway.

Text mining of the figure suggests these Homo sapiens genes: LORICRIN, JAK3, JAK1, STAT6, GATA3, FOXP3
